Reaction: 3 S-adenosyl-L-homocysteine + Diacylglyceryl-N,N,N-trimethylhomoserine (18:1(9Z)/18:1(9Z)) = 3 S-adenosyl-L-methionine + Diacylglycerolhomoserine (18:1(9Z)/18:1(9Z))
Not balanced or not checked.

The same reaction in each source database:
- BiGG: 3 S-Adenosyl-L-homocysteine + 3 H+ + Diacylglyceryl-N,N,N-trimethylhomoserine (18:1(9Z)/18:1(9Z)) = 3 S-Adenosyl-L-methionine + Diacylglycerolhomoserine (18:1(9Z)/18:1(9Z))
- ModelSEED: 3 S-Adenosyl-L-methionine + diacylglycerolhomoserine (18:1(9Z)/18:1(9Z)) = 3 S-Adenosyl-homocysteine + 3 H+ + diacylglyceryl-N,N,N-trimethylhomoserine (18:1(9Z)/18:1(9Z))

Names: Betaine lipid synthase (trimethylase) (18:1(9Z)/18:1(9Z)); betaine lipid synthase (trimethylase) (18:1(9Z)/18:1(9Z)); R_TM1819Z1819Z

Source identifiers: BiGG TM1819Z1819Z, ModelSEED rxn35140
MetaNetX MNXR188914
